Pathway figure: Endothelial Autophagy in Coronary Microvascular Dysfunction and Cardiovascular Disease
Paper: Endothelial Autophagy in Coronary Microvascular Dysfunction and Cardiovascular Disease. Fujie Zhao, et al. Cells. 2022 Jul;11(13):2081. PMC9265562, F3
Text mining of the figure suggests these Homo sapiens genes: PINK1, BNIP3, FKBP8, OPTN, FUNDC1, BCL2L13

Caption: The mechanism of mitophagy. Mitophagy is induced by ROS, hypoxia, ischemia, and other stimuli. There are two distinct signaling pathways for mitophagy, which are as follows: (1) The PINK1–Parkin pathway of mitophagy. Following stress, PINK1 accumulates on the outer membrane of the mitochondria (OMM), promoting Parkin recruitment to ubiquitinate several OMM components. Poly-Ub chains are subsequently recognized by adaptor proteins (p62, OPTN, and NDP52) and further initiate autophagosome formations through binding with LC3. (2) The mitophagy receptor-mediated pathway. The BNIP3, NIX, FUNDC1, BCL2L13, and FKBP8 mitophagy receptors localize to the OMM and directly bind with LC3 to mediate mitochondrial elimination. Abbreviations: PINK1, PTEN-induced putative kinase 1; Parkin, Parkin RBR E3 ubiquitin-protein ligase; ub, ubiquitination; p62/SQSTM1, sequestosome 1; OPTN, optineurin; NDP52/CALCOCO2, calcium binding and coiled-coil domain 2; LC3, microtubule-associated protein 1A/1B-light chain 3; BNIP3, BCL2/adenovirus E1B 19 kDa-interacting protein 3; NIX, NIP3-like protein X; FUNDC1, FUN14 domain-containing 1; BCL2L13, B-cell lymphoma-2-like 13; FKBP8, FK506-binding protein 8.
